Organism: Homo sapiens
Source: OmniPath curated lncRNA targets

Targets, direction not stated (2):
- KPNB1 (karyopherin subunit beta 1): lncrnadb; PMID 16141075
- LRRK2 (leucine rich repeat kinase 2): LncRNADisease; PMID 21983832

lncRNA: NRON (non-coding repressor of NFAT)
